R 56865
Bos taurus, Comparative Toxicogenomics Database, MeSH C054551

Effects on cell and tissue processes:
- R 56865 inhibits the reaction [Potassium results in increased catecholamine secretion], in Adrenal Medulla, Chromaffin Cells, Cells, Cultured (PMID 9151946)
- R 56865 inhibits the reaction [Ruthenium Red results in decreased release of sequestered calcium ion into cytosol], in Adrenal Medulla, Mitochondria (PMID 7540145)
